Candidate Homo sapiens genes, from OCR of the figure and alias matching: CGAS, TLR3, TRAF3, IRF3, MYD88, IRF7, IFNAR1

Caption: An overview of the innate response to LV vectors. (A) LV RNA genome can activate TLR3, TLR7 and TLR8, resulting in production of IFN-I and activating innate immunity []. (B) In certain cell types, reverse transcription gives rise to cytoplasmic HIV DNA, thereby leading to the activation of the cGAS-STING innate immune signaling pathway []. (C) The secondary structure of HIV-1 genome RNA can elicit innate immune responses similar to those triggered by full-length genome RNA, activating the RNA sensor RIG-I in primary human peripheral blood mononuclear cells and macrophages. The secondary structure of HIV-1 genome RNA can activate the RNA sensor RIG-I in primary human peripheral blood mononuclear cells and macrophages. Thus, RIG-I-MAVS innate immune signaling pathway is activated [,].
Paper: Innate Immune Response to Viral Vectors in Gene Therapy. Yixuan Wang, et al. Viruses. 2023 Sep;15(9):1801. PMC10536768, F4
Pathway figure: Innate Immune Response to Viral Vectors in Gene Therapy
